TYROSINE METABOLISM in Cricetulus griseus
Subsystem of iCHOv1, a genome-scale metabolic model of Cricetulus griseus. It holds 106 reactions and 50 genes.

reaction | equation | compartment | EC | gene rule | PMID
FUMAH: Fumarylpyruvate hydrolase | 3-Fumarylpyruvate + H2O => Fumarate + H+ + Pyruvate | cytosol | 3.7.1.20, 3.7.1.5 | Fahd1 | -
RE1919C: RE1919 | Dopamine + Pyruvate <=> Salsolinol 1-carboxylate + H2O | cytosol | - | - | -
RE1920C: RE1920 | Salsolinol 1-carboxylate + S-Adenosyl-L-methionine => Salsoline-1-carboxylate + S-Adenosyl-L-homocysteine + H+ | cytosol | - | - | -
RE1921C: Aromatic-L-Amino-Acid Decarboxylase | Salsolinol 1-carboxylate <=> 1,2-dehydrosalsolinol + CO2 + 2 H+ | cytosol | - | - | -
H2O2syn: Hydrogen peroxide synthesis (NADPH dependent) | H+ + Nicotinamide adenine dinucleotide phosphate - reduced + O2 => Hydrogen peroxide + Nicotinamide adenine dinucleotide phosphate | cytosol | 1.6.3.1 | Duox2 or Duox1 | -
RE0918C: Steryl-Sulfatase | 3'-monoiodo-L-thyronine 4'-O-sulfate + H2O <=> 3'-monoiodo-L-thyronine + H+ + Sulfate | cytosol | - | - | -
RE0908C: Steryl-Sulfatase | 3,3'-diiodo-L-thyronine 4'-O-sulfate + H2O <=> 3,3'-diiodo-L-thyronine + H+ + Sulfate | cytosol | - | - | -
RE0912C: RE0912 | 3,3'-diiodo-L-thyronine + 3'-Phosphoadenylyl sulfate => 3,3'-diiodo-L-thyronine 4'-O-sulfate + H+ + Adenosine 3',5'-bisphosphate | cytosol | - | Sult4a1 | -
RE0919R: RE0919 | 3',5'-diiodo-L-thyronine + UDP-D-glucuronate => 3',5'-diiodo-L-thyronine-beta-D-glucuronoside + H+ + UDP | endoplasmic reticulum | - | LOC100750340 or LOC100755423 or LOC100751325 or LOC100763430 or LOC103163585 or LOC100751798 | -
RE0920R: RE0920 | L-Thyroxine + UDP-D-glucuronate => 3,5,3',5'-tetraiodo-L-thyronine-beta-D-glucuronoside + H+ + UDP | endoplasmic reticulum | - | LOC100755423 or LOC100751325 or LOC100763430 or LOC100750340 or LOC103163585 or LOC100751798 | -
RE0921R: RE0921 | 3,3',5' - triiodothyronine + UDP-D-glucuronate => 3,3',5'-triiodo-L-thyronine-beta-D-glucuronoside + H+ + UDP | endoplasmic reticulum | - | LOC100755423 or LOC100751325 or LOC100763430 or LOC100750340 or LOC103163585 or LOC100751798 | -
RE0922R: RE0922 | Triiodothyronine + UDP-D-glucuronate => 3,5,3'-triiodo-L-thyronine-beta-D-glucuronoside + H+ + UDP | endoplasmic reticulum | - | LOC100755423 or LOC100751325 or LOC100763430 or LOC100750340 or LOC103163585 or LOC100751798 | -
RE0923R: RE0923 | 3,3'-diiodo-L-thyronine + UDP-D-glucuronate => 3,3'-diiodo-L-thyronine-beta-D-glucuronoside + H+ + UDP | endoplasmic reticulum | - | LOC100755423 or LOC100751325 or LOC100763430 or LOC100750340 or LOC103163585 or LOC100751798 | -
RE0924R: RE0924 | 3,5,3',5'-tetraiodothyroacetate + UDP-D-glucuronate => 3,5,3',5'-tetraiodothyroacetate-beta-D-glucuronoside + H+ + UDP | endoplasmic reticulum | - | LOC100755423 or LOC100751325 or LOC100763430 or LOC100750340 or LOC103163585 or LOC100751798 | -
RE0925R: RE0925 | 3,3',5'-triiodothyroacetate + UDP-D-glucuronate => 3,3',5'-triiodothyroacetate-beta-D-glucuronoside + H+ + UDP | endoplasmic reticulum | - | LOC100755423 or LOC100751325 or LOC100763430 or LOC100750340 or LOC103163585 or LOC100751798 | -
RE0927R: RE0927 | 3,5,3'-triiodothyroacetate + UDP-D-glucuronate => 3,5,3'-triiodothyroacetate-beta-D-glucuronoside + H+ + UDP | endoplasmic reticulum | - | LOC100755423 or LOC100751325 or LOC100763430 or LOC100750340 or LOC103163585 or LOC100751798 | -
RE0928R: RE0928 | 3',5'-diiodothyroacetate + UDP-D-glucuronate => 3',5'-diiodothyroacetate-beta-D-glucuronoside + H+ + UDP | endoplasmic reticulum | - | LOC100755423 or LOC100751325 or LOC100763430 or LOC100750340 or LOC103163585 or LOC100751798 | -
RE1916X: RE1916 | L-dopaquinone + Reduced glutathione <=> 5-S-glutathionyl-L-DOPA | peroxisome/glyoxysome | - | - | -
RE2521C: RE2521 | 2 Noradrenochrome + Nicotinamide adenine dinucleotide phosphate - reduced <=> 2 Noradrenochrome o-semiquinone + H+ + Nicotinamide adenine dinucleotide phosphate | cytosol | - | - | -
RE2522X: RE2522 | Adrenochrome + Reduced glutathione <=> 5-S-glutathionyl-adrenochrome hydroquinone | peroxisome/glyoxysome | - | - | -
RE2523X: RE2523 | Noradrenochrome + Reduced glutathione <=> 5-S-glutathionyl-noradrenochrome hydroquinone | peroxisome/glyoxysome | - | - | -
RE2524X: RE2524 | L-Dopachrome + Reduced glutathione <=> 5-S-glutathionyl-dopachrome hydroquinone | peroxisome/glyoxysome | - | - | -
RE2525X: RE2525 | Dopaminochrome + Reduced glutathione <=> 5-S-glutathionyl-aminochrome reduced | peroxisome/glyoxysome | - | - | -
RE3095L: RE3095 | Dopamine + Hydrogen peroxide <=> Dopamine o-quinone + 2 H2O | lysosome | - | - | -
RE3095X: RE3095 | Dopamine + Hydrogen peroxide <=> Dopamine o-quinone + 2 H2O | peroxisome/glyoxysome | - | - | -
RE2296X: RE2296 | Dopamine o-quinone + Reduced glutathione <=> 5-S-glutathionyl-dopamine | peroxisome/glyoxysome | - | - | -
RE1651C: RE1651 | 2 Dopaminochrome + H+ + Nicotinamide adenine dinucleotide phosphate - reduced <=> 2 Aminochrome o-semiquinone + Nicotinamide adenine dinucleotide phosphate | cytosol | - | - | -
RE3233C: RE3233 | Hordenine + O2 => N,N-dimethyldopaminequinone + H2O | cytosol | - | - | -
RE3263C: RE3263 | N,N-dimethyldopaminequinone <=> N,N-dimethylindoliumolate + 2 H+ | cytosol | - | - | -
RE3233G: RE3233 | Hordenine + O2 => N,N-dimethyldopaminequinone + H2O | golgi apparatus | - | LOC100752294 | -
RE3233L: RE3233 | Hordenine + O2 => N,N-dimethyldopaminequinone + H2O | lysosome | - | LOC100752294 | -
RN0014R: RN0014 | Norepinephrine => Noradrenochrome + 5 H+ | endoplasmic reticulum | - | - | -
TYR3MO2: Tyrosine 3-monooxygenase | O2 + Tetrahydrobiopterin + L-Tyrosine => 3,4-Dihydroxy-L-phenylalanine + Tetrahydrobiopterin-4a-carbinolamine | cytosol | - | Th | -
3HLYTCL: 3-Hydroxy-L-tyrosine carboxy-lyase | 3,4-Dihydroxy-L-phenylalanine + H+ => CO2 + Dopamine | cytosol | 4.1.1.28 | Ddc | -
42A12BOOX: 4-(2-Aminoethyl)-1,2-benzenediol:oxygen oxidoreductase(deaminating)(flavin-containing) | Dopamine + H2O + O2 => 3,4-Dihydroxyphenylacetaldehyde + Hydrogen peroxide + Ammonium | cytosol | 1.4.3.4, 1.4.9.2, 1.4.3.21, 1.4.99.4 | Aoc3 or LOC100771382 or Aoc2 or Maob or LOC100760815 | -
34DHALDD: Aldehyde dehydrogenase  3 4 dihydroxyphenylacetaldehyde  NAD | 3,4-Dihydroxyphenylacetaldehyde + H2O + Nicotinamide adenine dinucleotide => 3-4-Dihydroxyphenylacetate + 2 H+ + Nicotinamide adenine dinucleotide - reduced | cytosol | 1.2.1.5, 1.2.1.29, 1.2.1.3 | Aldh1a3 or Aldh3b2 or LOC100756470 or LOC100757371 or LOC100755596 | -
34DHPHAMT: 3,4-Dihydroxyphenylacetate:amet O-methyltransferase | 3-4-Dihydroxyphenylacetate + S-Adenosyl-L-methionine => S-Adenosyl-L-homocysteine + H+ + Homovanillate | cytosol | 2.1.1.6 | Comt | -
3M4HDXPAC: 3-Methoxy-4-hydroxyphenylacetaldehyde:NAD+ oxidoreductase | 3-Methoxy-4-hydroxyphenylacetaldehyde + H2O + Nicotinamide adenine dinucleotide <=> 2 H+ + Homovanillate + Nicotinamide adenine dinucleotide - reduced | cytosol | 1.2.1.5 | Aldh1a3 or Aldh3b2 or LOC100756470 or LOC100757371 or LOC100755596 | -
34DHPLACOX_NADP: 34DHPLACOX LPAREN NADP RPAREN | 3,4-Dihydroxyphenylacetaldehyde + H2O + Nicotinamide adenine dinucleotide phosphate <=> 3-4-Dihydroxyphenylacetate + 2 H+ + Nicotinamide adenine dinucleotide phosphate - reduced | cytosol | 1.2.1.5 | Aldh3b2 or LOC100756470 or LOC100757371 or LOC100755596 | -
RE1927C: RE1927 | 3,4-Dihydroxyphenylacetaldehyde + Dopamine <=> (R,S)-Norlaudanosoline + H2O | cytosol | - | - | -
DOPABMO: Dopamine beta-monooxygenase | L-Ascorbate + Dopamine + O2 => Dehydroascorbate + H2O + Norepinephrine | cytosol | 1.14.17.1 | Moxd1 or Dbh | -
41R2A1H12BOOX: 4-[(1R)-2-Amino-1-hydroxyethyl]-1,2-benzenediol:oxygen oxidoreductase(deaminating)(flavin-containing) | H2O + Norepinephrine + O2 => 3,4-Dihydroxymandelaldehyde + Hydrogen peroxide + Ammonium | cytosol | 1.4.3.4 | LOC100760815 or Maob | -
34DHOXPEGOX: 3,4-Dihydroxyphenylethyleneglycol NAD+ oxidoreductase | 3,4-Dihydroxymandelaldehyde + H+ + Nicotinamide adenine dinucleotide - reduced <=> 3,4-Dihydroxyphenylethyleneglycol + Nicotinamide adenine dinucleotide | cytosol | 1.1.1.1 | LOC100760081 or LOC100767633 or Adh5 or LOC100759594 or LOC100767061 or Adh7 | -
34DHXMANDACOX: 3,4-Dihydroxymandelaldehyde:NAD+ oxidoreductase | 3,4-Dihydroxymandelaldehyde + H2O + Nicotinamide adenine dinucleotide => 3,4-Dihydroxymandelate + 2 H+ + Nicotinamide adenine dinucleotide - reduced | cytosol | 1.2.1.5 | Aldh3b2 or LOC100755596 or LOC100756470 or LOC100757371 or Aldh1a3 | -
34DHXMANDACOX_NADP: 3,4-Dihydroxymandelaldehyde:NADP+ oxidoreductase | 3,4-Dihydroxymandelaldehyde + H2O + Nicotinamide adenine dinucleotide phosphate <=> 3,4-Dihydroxymandelate + 2 H+ + Nicotinamide adenine dinucleotide phosphate - reduced | cytosol | 1.2.1.5 | Aldh3b2 or LOC100755596 or LOC100756470 or LOC100757371 | -
NORANMT: Noradrenaline N-methyltransferase | S-Adenosyl-L-methionine + Norepinephrine => Adrenaline + S-Adenosyl-L-homocysteine + H+ | cytosol | 2.1.1.28 | Pnmt | -
41R1H2MAE12BOOX: 4-[(1R)-1-Hydroxy-2-(methylamino)ethyl]-1,2-benzenediol:oxygen oxidoreductase(deaminating)(flavin-containing) | Adrenaline + H2O + O2 => 3,4-Dihydroxymandelaldehyde + Hydrogen peroxide + Methylamine | cytosol | 1.4.3.4 | LOC100760815 or Maob | -
MAOX: Methylamine:oxygen oxidoreductase (deaminating) (copper-containing) | H2O + Methylamine + O2 => Formaldehyde + Hydrogen peroxide + Ammonium | cytosol | 1.4.3.21, 1.4.3.6 | LOC100763954 or Aoc2 or Aoc3 or LOC100771382 | -
FALDH: Formaldehyde dehydrogenase | Formaldehyde + Reduced glutathione + Nicotinamide adenine dinucleotide <=> S-Formylglutathione + H+ + Nicotinamide adenine dinucleotide - reduced | cytosol | 1.1.1.284, 1.2.1.1 | Adh5 | -
SFGTHi: S-Formylglutathione hydralase | S-Formylglutathione + H2O => Formate + Reduced glutathione + H+ | cytosol | 3.1.2.12 | Esd | -
RE1916C: Glutathione Transferase | L-dopaquinone + Reduced glutathione <=> 5-S-glutathionyl-L-DOPA | cytosol | - | LOC100750644 | -
RE2296C: Glutathione Transferase | Dopamine o-quinone + Reduced glutathione <=> 5-S-glutathionyl-dopamine | cytosol | - | LOC100750644 | -
RE2522C: RE2522 | Adrenochrome + Reduced glutathione <=> 5-S-glutathionyl-adrenochrome hydroquinone | cytosol | - | LOC100750644 | -
RE2523C: RE2523 | Noradrenochrome + Reduced glutathione <=> 5-S-glutathionyl-noradrenochrome hydroquinone | cytosol | - | LOC100750644 | -
RE2524C: RE2524 | L-Dopachrome + Reduced glutathione <=> 5-S-glutathionyl-dopachrome hydroquinone | cytosol | - | LOC100750644 | -
RE2525C: RE2525 | Dopaminochrome + Reduced glutathione <=> 5-S-glutathionyl-aminochrome reduced | cytosol | - | LOC100750644 | -
RE2130C: RE2130 | Dopamine + Formaldehyde <=> 6,7-dihydroxy-1,2,3,4-tetrahydroisoquinoline + H2O | cytosol | - | - | -
RE2131C: RE2131 | Adrenaline + Formaldehyde <=> N-methyl-4,6,7-trihydroxy-1,2,3,4-tetrahydroisoquinoline + H2O + H+ | cytosol | - | - | -
RE2132C: RE2132 | Formaldehyde + Norepinephrine <=> 4,6,7-trihydroxy-1,2,3,4-tetrahydroisoquinoline + H2O | cytosol | - | - | -
RN0013C: RN0013 | Adrenaline => Adrenochrome + 5 H+ | cytosol | - | - | -
RE2520C: RE2520 | 2 Adrenochrome + Nicotinamide adenine dinucleotide phosphate - reduced <=> 2 Adrenochrome o-semiquinone + H+ + Nicotinamide adenine dinucleotide phosphate | cytosol | - | - | -
SALMCOM2: S-Adenosyl-L-methionine:catechol O-methyltransferase | Adrenaline + S-Adenosyl-L-methionine => S-Adenosyl-L-homocysteine + H+ + Metanephrine | cytosol | 2.1.1.6 | Comtd1 | -
NRPPHRSULT: Norepinephrine Sulfotransferase | Norepinephrine + 3'-Phosphoadenylyl sulfate => H+ + Sulfate derivative of norepinephrine + Adenosine 3',5'-bisphosphate | cytosol | - | LOC100769643 or Sult1b1 or Sult4a1 | -
SALMCOM: S-Adenosyl-L-methionine:catechol O-methyltransferase | S-Adenosyl-L-methionine + Norepinephrine => S-Adenosyl-L-homocysteine + H+ + L-Normetanephrine | cytosol | 2.1.1.6 | Comt or Comtd1 | -
MAOLNOR: Monoamine oxidase (L-Normetanephrine) | H2O + L-Normetanephrine + O2 => 3-Methoxy-4-hydroxyphenylglycolaldehyde + Hydrogen peroxide + Ammonium | cytosol | 1.4.3.4 | LOC100760815 or Maob | -
3MOX4HOXPGALDOX: 3-Methoxy-4-hydroxyphenylglycolaldehyde:NAD+ oxidoreductase | 3-Methoxy-4-hydroxyphenylglycolaldehyde + H2O + Nicotinamide adenine dinucleotide => 3-Methoxy-4-hydroxymandelate + 2 H+ + Nicotinamide adenine dinucleotide - reduced | cytosol | 1.2.1.5 | Aldh1a3 or Aldh3b2 or LOC100756470 or LOC100757371 or LOC100755596 | -
3MOX4HOXPGALDOX_NADP: 3-Methoxy-4-hydroxyphenylglycolaldehyde:NADP+ oxidoreductase | 3-Methoxy-4-hydroxyphenylglycolaldehyde + H2O + Nicotinamide adenine dinucleotide phosphate <=> 3-Methoxy-4-hydroxymandelate + 2 H+ + Nicotinamide adenine dinucleotide phosphate - reduced | cytosol | 1.2.1.5 | Aldh3b2 or LOC100755596 or LOC100756470 or LOC100757371 | -
DOPAMT: Dopamine:amet O-methyltransferase | S-Adenosyl-L-methionine + Dopamine => 3-Methoxytyramine + S-Adenosyl-L-homocysteine + H+ | cytosol | 2.1.1.6 | Comt | -
3MOXTYROX: 3-Methoxytyramine:oxygen oxidoreductase (deaminating) | 3-Methoxytyramine + H2O + O2 => 3-Methoxy-4-hydroxyphenylacetaldehyde + Hydrogen peroxide + Ammonium | cytosol | 1.4.3.4 | LOC100760815 or Maob | -
RE1925C: RE1925 | 3-Methoxytyramine + Acetaldehyde <=> N-methylsalsolinol + H2O | cytosol | - | - | -
DOPASULT: Dopamine Sulfotransferase | Dopamine + 3'-Phosphoadenylyl sulfate => Dopamine 3-O-sulfate + H+ + Adenosine 3',5'-bisphosphate | cytosol | 2.8.2.1 | LOC100769643 | -
RE1918C: RE1918 | Acetaldehyde + Dopamine <=> (-)-Salsolinol + H2O | cytosol | - | - | -
RE1922C: RE1922 | (-)-Salsolinol + S-Adenosyl-L-methionine => (-)-Salsoline + S-Adenosyl-L-homocysteine + H+ | cytosol | - | - | -
RE1923C: Catechol O-Methyltransferase | (-)-Salsolinol + S-Adenosyl-L-methionine => N-methylsalsolinol + S-Adenosyl-L-homocysteine + H+ | cytosol | - | - | -
RE2384C: RE2384 | (-)-Salsolinol + S-Adenosyl-L-methionine => (R)-1,2-dimethyl-5,6-dihydroxy-tetrahydroisoquinoline + S-Adenosyl-L-homocysteine + H+ | cytosol | - | - | -
RE3095C: Peroxidase | Dopamine + Hydrogen peroxide <=> Dopamine o-quinone + 2 H2O | cytosol | - | - | -
RE2122C: Catechol O-Methyltransferase | 3,4-Dihydroxy-L-phenylalanine + S-Adenosyl-L-methionine => 3-O-methyldopa + S-Adenosyl-L-homocysteine + H+ | cytosol | - | - | -
TYRDOPO3: Tyrosine:dopa oxidase (dopaquinone producing 2) | 2 3,4-Dihydroxy-L-phenylalanine + O2 => 2 L-dopaquinone + 2 H2O | cytosol | 1.14.18.1 | LOC100752294 | -
DOPAQNISO1: Dopaquinone isomerase 1 | L-dopaquinone <=> 2-Carboxy-2,3-dihydro-5,6-dihydroxyindole + H+ | cytosol | - | - | -
DOPACHRMISO: L-dopachrome isomerase 1 | 2 2-Carboxy-2,3-dihydro-5,6-dihydroxyindole + O2 => 2 L-Dopachrome + 2 H2O | cytosol | - | - | -
DCT: Dopachrome tautomerase | L-Dopachrome <=> 5,6-Dihydroxyindole-2-carboxylate | cytosol | 5.3.3.12 | Dct | -
RE3201C: Tyrosinase | 5,6-Dihydroxyindole-2-carboxylate + O2 => 5,6-indolequinone-2-carboxylate + Hydrogen peroxide | cytosol | - | - | -
TYRASE2: Tyrosinase 2 | 2 5,6-Dihydroxyindole-2-carboxylate + O2 => 2 5,6-Indolequinone-2-carboxylic acid + 2 H2O | cytosol | - | Tyrp1 | -
RE3198C: RE3198 | L-Dopachrome + H+ + Nicotinamide adenine dinucleotide - reduced <=> 2-Carboxy-2,3-dihydro-5,6-dihydroxyindole + Nicotinamide adenine dinucleotide | cytosol | - | - | -
RE1653C: RE1653 | 2 L-Dopachrome + Nicotinamide adenine dinucleotide phosphate - reduced <=> 2 Dopachrome o-semiquinone + H+ + Nicotinamide adenine dinucleotide phosphate | cytosol | - | - | -
TYRCBOX: L-Tyrosine carboxy-lyase | H+ + L-Tyrosine => CO2 + Tyramine | cytosol | 4.1.1.25, 4.1.1.28 | Ddc | -
RE2124C: RE2124 | S-Adenosyl-L-methionine + Tyramine => N-methyltyraminium + S-Adenosyl-L-homocysteine + H+ | cytosol | 2.1.1.27 | - | -
TYMSULT: Tyramine Sulfotransferase | 3'-Phosphoadenylyl sulfate + Tyramine => H+ + Adenosine 3',5'-bisphosphate + Tyramine O-sulfate | cytosol | - | LOC100769643 | -
TYROXDAc: Tyramine:oxygen oxidoreductase(deaminating)(flavin-containing) (cytosol) | H2O + O2 + Tyramine => 4-Hydroxyphenylacetaldehyde + Hydrogen peroxide + Ammonium | cytosol | 1.4.3.4, 1.4.3.22, 1.4.9.2, 1.4.3.21, 1.4.99.4 | LOC100760815 or Maob | -
4HALDD: Aldehyde dehydrogenase  4 hydroxyphenylacetaldehyde  NAD | 4-Hydroxyphenylacetaldehyde + H2O + Nicotinamide adenine dinucleotide => 4-Hydroxyphenylacetate + 2 H+ + Nicotinamide adenine dinucleotide - reduced | cytosol | 1.2.1.53 | Aldh1a3 or Aldh3b2 or LOC100756470 or LOC100757371 or LOC100755596 | -
4HOXPACDOX_NADP: 4HOXPACDOX LPAREN NADP RPAREN | 4-Hydroxyphenylacetaldehyde + H2O + Nicotinamide adenine dinucleotide phosphate <=> 4-Hydroxyphenylacetate + 2 H+ + Nicotinamide adenine dinucleotide phosphate - reduced | cytosol | 1.2.1.5 | Aldh1a3 or Aldh3b2 or LOC100756470 or LOC100757371 or LOC100755596 | -
RE2049C: RE2049 | 4-Hydroxyphenylacetate + Nitrite <=> 4-hydroxy-3-nitrophenylacetate + 2 H+ | cytosol | - | - | -
TYRDOPO: Tyrosine:dopa oxidase | O2 + 2 L-Tyrosine => 2 3,4-Dihydroxy-L-phenylalanine | cytosol | 1.14.18.1 | LOC100752294 | -
TYROX: L-Tyrosine oxidase | H2O + O2 + L-Tyrosine => 3-(4-Hydroxyphenyl)pyruvate + Hydrogen peroxide + Ammonium | cytosol | 1.4.3.2 | - | -
34HPPOR: 4 Hydroxyphenylpyruvateoxygen oxidoreductase | 3-(4-Hydroxyphenyl)pyruvate + O2 => CO2 + Homogentisate | cytosol | 1.13.11.27 | Hpd | -
HGNTOR: Homogentisateoxygen 1 2 oxidoreductase  decyclizing | Homogentisate + O2 => 4 Maleylacetoacetate + H+ | cytosol | 1.13.11.5 | Hgd | -
MACACI: Maleylacetoacetate isomerase | 4 Maleylacetoacetate <=> 4 Fumarylacetoacetate | cytosol | 5.2.1.2 | Gstz1 | -
FUMAC: Fumarylacetoacetase | 4 Fumarylacetoacetate + H2O => Acetoacetate + Fumarate + H+ | cytosol | 3.7.1.2 | Fah | -
TYRTA: Tyrosine transaminase | 2-Oxoglutarate + L-Tyrosine <=> 3-(4-Hydroxyphenyl)pyruvate + L-Glutamate | cytosol | 2.6.1.57, 2.6.1.5, 2.6.1.9, 2.6.1.1 | Got1 or Got1l1 | -
TYRTAim: Tyrosine transaminase  irreversible  mitochondrial | 3-(4-Hydroxyphenyl)pyruvate + L-Glutamate <=> 2-Oxoglutarate + L-Tyrosine | mitochondria | 2.6.1.57, 2.6.1.5, 2.6.1.9, 2.6.1.1 | Tat or Got2 | -
IDHPOXOX2b: Iodide:hydrogen-peroxide oxidoreductase 2 | 3-Iodo-L-tyrosine + Iodine c => 3,5-Diiodo-L-tyrosine + H+ + I c | cytosol | 1.11.1.8 | Tpo | -
IDHPOXOX3: Iodide:hydrogen-peroxide oxidoreductase 3 | 3,5-Diiodo-L-tyrosine + 3-Iodo-L-tyrosine + Hydrogen peroxide => 2-Aminoacrylate + 2 H2O + Triiodothyronine | cytosol | 1.11.1.8 | Tpo | -
TRIODTHYSULT: Triiodothyronine Sulfotransferase | 3'-Phosphoadenylyl sulfate + Triiodothyronine => H+ + Adenosine 3',5'-bisphosphate + Triiodothyronine sulfate | cytosol | 2.8.2.1 | LOC100769643 or Sult1b1 | -
IDHPOXOX4: Iodide:hydrogen-peroxide oxidoreductase 4 | 2 3,5-Diiodo-L-tyrosine + Hydrogen peroxide => 2-Aminoacrylate + 2 H2O + L-Thyroxine | cytosol | 1.11.1.8 | Tpo | -
THYPX: Thyroid peroxidase | Hydrogen peroxide + 2 H+ + 2 I c => 2 H2O + Iodine c | cytosol | 1.11.1.8 | Tpo | -
IDHPOXOXb: Iodide:hydrogen-peroxide oxidoreductase | Iodine c + L-Tyrosine => 3-Iodo-L-tyrosine + H+ + I c | cytosol | 1.11.1.8 | Tpo | -